A biochemical reaction

Equation:
GDP-mannose + Very-long-chain inositol phospho-(2'R)-2'-hydroxyphytoceramide <=> Very-long-chain mannosylinositol phospho-(2'R)-2'-hydroxyphytoceramide + GDP

Compounds:
GDP (C00035, C10H15N5O11P2)
GDP-mannose (C00096, C16H25N5O16P2)
Very-long-chain inositol phospho-(2'R)-2'-hydroxyphytoceramide (C22183, C26H51NO13PR)
Very-long-chain mannosylinositol phospho-(2'R)-2'-hydroxyphytoceramide (C22184, C32H61NO18PR)

Name of this reaction: GDP-alpha-D-mannose:inositol phospho-(2'R)-2'-hydroxyphytoceramide mannosyltransferase
KEGG reaction R12472

Enzymes:
inositol phosphorylceramide mannosyltransferase (EC 2.4.1.370)

Cross-references:
RHEA: 64599
